Organism: Homo sapiens

Regulation collected from pathway and interaction resources:
HLA-E (HLA class I histocompatibility antigen, alpha chain E) acts on [this complex] [CellChatDB, CellPhoneDB; PMID 28484462, 15728498, 24223577, 9486650]

Intercellular roles and location: adhesion, cell adhesion, extracellular, plasma membrane, plasma membrane transmembrane, receptor, transmembrane

Target: KLRC3+KLRD1
Identifier: complex of Q07444_Q13241